MNXR159181: Transport of Leutyrtyr, Extracellular

Reaction: PMF [side 1] + Leucyl-Tyrosyl-Tyrosine [side 1] = PMF [side 2] + Leucyl-Tyrosyl-Tyrosine [side 2]
Mass and charge balanced. Transport between compartments.

The same reaction in each source database:
- BiGG LEUTYRTYRt (Transport of Leutyrtyr, Extracellular): H+ [cytosol] + Leucyl-Tyrosyl-Tyrosine [cytosol] = H+ [extracellular] + Leucyl-Tyrosyl-Tyrosine [extracellular]
